Organism: Salmonella schwarzengrund (strain CVM19633)

Sub-pathway: D-glucose from alpha,alpha-trehalose
Step 1 of 1: Cytoplasmic trehalase, gene treF (SeSA_A3797), UniProt B4TZ02, EC 3.2.1.28
  alpha,alpha-trehalose + H2O = alpha-D-glucose + beta-D-glucose [RHEA:32675]
  Location: Cytoplasm
  Evidence for the pathway: by sequence model

Pathway: trehalose degradation (glycan degradation) in Salmonella schwarzengrund (strain CVM19633).
